microRNA: hsa-miR-126-5p
Species: Homo sapiens
Database: miRTarBase
Content: experimentally tested microRNA to target interactions; genes are those of the organism named

Repressed targets with strong evidence (17):
- CYLD (CYLD lysine 63 deubiquitinase): ELISA, Luciferase reporter assay, qRT-PCR, Western blot; PMID 28250134
- MMP7 (matrix metallopeptidase 7): Luciferase reporter assay (site ugcacaaucagaauugauaag, ugcacaaucagaaugaatgcg); PMID 23437250
- ADAM9 (ADAM metallopeptidase domain 9): Luciferase reporter assay (site AACCUUUCAUAAUAAAGUUUAAUAAUA, AACCUUUCAUAAUAAAGUUUAgggcccA); PMID 23437250
- VEGFA (vascular endothelial growth factor A): Luciferase reporter assay; PMID 27146208
- IL17A (interleukin 17A): Flow cytometry, Luciferase reporter assay, qRT-PCR, Western blotting (site AAUAAAAUCCUUCUGUAAUAAUA); PMID 33365067
- CRK (CRK proto-oncogene, adaptor protein): 2-D Gel Electrophoresis (2DGE), ELISA, Luciferase reporter assay, qRT-PCR, Western blot; PMID 24480980
- DGCR8 (DGCR8 microprocessor complex subunit): Luciferase reporter assay, Western blotting, Immunoprecipitaion (IP), Immunohistochemistry (IHC), Immunofluorescence, qRT-PCR; PMID 33098220
- DCTN4 (dynactin subunit 4): Luciferase reporter assay, Immunoprecipitaion (IP), qRT-PCR, In situ hybridization; PMID 33116576
- PIK3R2 (phosphoinositide-3-kinase regulatory subunit 2): nan, luciferasereporterassay, westernblotting, qrt-pcr; PMID 33098220, 20029422
- PTPN7 (protein tyrosine phosphatase non-receptor type 7): Flow, Immunoprecipitaion, Luciferase reporter assay, qRT-PCR, Western blot (site agagccaaaugcaaucgguacga, agagccaaaugcaaugcguagca); PMID 21163928
- SPRED1 (sprouty related EVH1 domain containing 1): Luciferase reporter assay, Microarray, qRT-PCR, Western blot; PMID 28100645, 20029422
- MYC (MYC proto-oncogene, bHLH transcription factor): Immunoblot, Luciferase reporter assay, qRT-PCR; PMID 22972034
- ADAMTS4 (ADAM metallopeptidase with thrombospondin type 1 motif 4): ELISA, Luciferase reporter assay, qRT-PCR, Western blotting (site TTTCTCATTTGCCAA); PMID 32469162
- METTL3 (methyltransferase 3, N6-adenosine-methyltransferase complex catalytic subunit): Luciferase reporter assay, Western blotting, Immunoprecipitaion (IP), Immunohistochemistry (IHC), Immunofluorescence, qRT-PCR; PMID 33098220
- HOTAIR (HOX transcript antisense RNA): Flow, Luciferase reporter assay, qRT-PCR, Western blot; PMID 27900563
- CXCL12 (C-X-C motif chemokine ligand 12): Luciferase reporter assay (site UGUGUGAAAUAAUAAUA); PMID 23396050
- SLC45A3 (solute carrier family 45 member 3): Western blot, Luciferase reporter assay, Reporter assay;Other (site UGCUGCCAAAGUAAUGUG, UAAGUGCCGUUUGCAAUAAUG); PMID 18193184

Weak evidence from CLASH, PMID 23622248 (1):
CSGALNACT1

Weak evidence from HITS-CLIP, PMID 19536157 (6):
DCAF17, GLUD1, MYCBP2, METTL8, IFIT1, GPBP1

Weak evidence from HITS-CLIP, PMID 21572407 (2):
LONRF3 ZBTB7A

Weak evidence from HITS-CLIP, PMID 23313552 (8):
- ERCC6 (ERCC excision repair 6, chromatin remodeling factor)
- MYBL1 (MYB proto-oncogene like 1)
- NR3C1 (nuclear receptor subfamily 3 group C member 1)
- SLC12A6 (solute carrier family 12 member 6)
- SPTY2D1 (SPT2 chromatin protein domain containing 1)
- TFRC (transferrin receptor)
- WNK1 (WNK lysine deficient protein kinase 1)
- XTBD1 (XRN2 binding domain containing 1)

Weak evidence from HITS-CLIP, PMID 23824327 (9):
AFF4, FYB1, HNRNPDL, HOXB6, KIF1B, NCOA3, SMARCC2, UGT8, VAPA

Weak evidence from HITS-CLIP, PMID 27418678 (3):
- GABRA4 (gamma-aminobutyric acid type A receptor subunit alpha4)
- TMEM182 (transmembrane protein 182)
- MR1 (major histocompatibility complex, class I-related)

Weak evidence from PAR-CLIP, HITS-CLIP, PMID 21572407 (2):
- ZBTB18 (zinc finger and BTB domain containing 18)
- ARID5B (AT-rich interaction domain 5B)

Weak evidence from PAR-CLIP, PMID 20371350 (10):
NOLC1, DSPP, HOXC8, AOC3, PPIF, SON, LEPROT, SETD5, NPTX1, ZNF460

Weak evidence from PAR-CLIP, PMID 21572407 (21):
AGO3, ARGLU1, C8orf33, CBX5, CHMP2B, CRNKL1, CSNK1G3, DSG2, FOXO3, GALNT4, MRPL58, NUFIP2, PGM3, POC1B-GALNT4, SLAIN2, SNX10, SRSF11, TRIM8, TTC8, ZBTB41, ZNF223

Weak evidence from PAR-CLIP, PMID 22012620 (10):
- BCLAF3 (BCLAF1 and THRAP3 family member 3)
- BTBD1 (BTB domain containing 1)
- COL19A1 (collagen type XIX alpha 1 chain)
- ERGIC2 (ERGIC and golgi 2)
- MYCN (MYCN proto-oncogene, bHLH transcription factor)
- SERF1A (small EDRK-rich factor 1A)
- SERF1B (small EDRK-rich factor 1B)
- SPIN4 (spindlin family member 4)
- ZNF326 (zinc finger protein 326)
- ZNF566 (zinc finger protein 566)

Weak evidence from PAR-CLIP, PMID 22100165 (1):
- LIN54 (lin-54 DREAM MuvB core complex component)

Weak evidence from PAR-CLIP, PMID 22291592 (1):
COQ10B

Weak evidence from PAR-CLIP, PMID 23446348 (18):
- ARK2N (arkadia (RNF111) N-terminal like PKA signaling regulator 2N)
- CSRNP3 (cysteine and serine rich nuclear protein 3)
- DVL3 (dishevelled segment polarity protein 3)
- ELK4 (ETS transcription factor ELK4)
- GRIK5 (glutamate ionotropic receptor kainate type subunit 5)
- L2HGDH (L-2-hydroxyglutarate dehydrogenase)
- NR2C2 (nuclear receptor subfamily 2 group C member 2)
- PLAG1 (PLAG1 zinc finger)
- PSAT1 (phosphoserine aminotransferase 1)
- SCAMP1 (secretory carrier membrane protein 1)
- TMEM100 (transmembrane protein 100)
- TMOD3 (tropomodulin 3)
- VMA21 (vacuolar ATPase assembly factor VMA21)
- ZFP36 (ZFP36 zinc finger CCCH-type)
- ZFP62 (ZFP62 zinc finger protein)
- ZNF180 (zinc finger protein 180)
- ZNF703 (zinc finger protein 703)
- ZXDA (zinc finger X-linked duplicated A)

Weak evidence from PAR-CLIP, PMID 23592263 (11):
- AGO2 (argonaute RISC catalytic component 2)
- BRWD3 (bromodomain and WD repeat domain containing 3)
- BZW1 (basic leucine zipper and W2 domains 1)
- COASY (Coenzyme A synthase)
- ITSN2 (intersectin 2)
- NAA50 (N-alpha-acetyltransferase 50, NatE catalytic subunit)
- NAPG (NSF attachment protein gamma)
- POFUT1 (protein O-fucosyltransferase 1)
- SEMA7A (semaphorin 7A (JohnMiltonHagen blood group))
- SMG1 (SMG1 nonsense mediated mRNA decay associated PI3K related kinase)
- SOCS3 (suppressor of cytokine signaling 3)

Weak evidence from PAR-CLIP, PMID 24398324 (3):
AVPR1A, MAPK8, MBD2

Weak evidence from PAR-CLIP, PMID 26701625 (1):
- GATM (glycine amidinotransferase)

Weak evidence from PAR-CLIP, PMID 27292025 (1):
IL6R
